Mir215 (MGI:MGI:2676891)
GO-CAM causal activity model. Organism: Mus musculus.

Annotated activities:
- Mir215 acts causally upstream of or within response to bacterium [expression pattern: PMID 23012479]